A microbial biotransformation rule
Aerobic Likelihood: Unlikely
EAWAG-BBD Reaction(s):
- Phenol (Oc1ccccc1) + ATP => Phenylphosphate (OP([O-])(=O)Oc1ccccc1) + ADP; catalysed by phenylphosphate synthase (EC 2.7.1.-); reference: Narmandakh A, Gad'on N, Drepper F, Knapp B, Haehnel W, Fuchs G. J Bacteriol (2006) 188(22): 7815-22.
Enzymes whose known reactions match this rule in silico (enviLink): phenylphosphate synthase (EC 2.7.1.-).

Rule bt0208: Phenol -> Phenylphosphate.